Caption: The metabolic pathway of bile acid biosynthesis. The classical “neutral pathway” with chenodeoxycholic acid and cholic acid as end products is the main pathway in adults. In children, the alternative “acidic pathway” with chenodeoxycholic acid as major product is more active. The end products are exported as glycine or taurine conjugates into the bile canaliculi. Known metabolic blocks are displayed as bars and the specific defects in italic script. CTX: Cerebrotendinous xanthomatosis.
Paper: Differential diagnosis in patients with suspected bile acid synthesis defects. Dorothea Haas, et al. World J Gastroenterol. 2012 Mar 14;18(10):1067-1076. PMC3296980, F1
Pathway figure: The metabolic pathway of bile acid biosynthesis
